MNXR193885: reaction in the MetaNetX namespace

Reaction: S-adenosyl-L-homocysteine + dimethylarsinous acid + H(+) + 2 glutathione + an oxidized thioredoxin = monomethylarsino-diglutathione + S-adenosyl-L-methionine + a reduced thioredoxin + H2O
Mass and charge balanced.
Compounds:
- S-adenosyl-L-homocysteine (MNXM1102167; chebi:57856), C14H20N6O5S, charge 0, SMILES NC1=NC=NC2=C1N=CN2[C@@H]1O[C@H](CSCC[C@H]([NH3+])C(=O)[O-])[C@@H](O)[C@H]1O
- dimethylarsinous acid (MNXM17303; chebi:23808), C2H7AsO, charge 0, SMILES C[As](C)O
- H(+) (MNXM1; mnx:PROTON), H, charge 1, SMILES [H+]
- glutathione (MNXM490899; chebi:57925), C10H16N3O6S, charge -1, SMILES [NH3+][C@@H](CCC(=O)N[C@@H](CS)C(=O)NCC(=O)[O-])C(=O)[O-]
- an oxidized thioredoxin (MNXM729078; metacycM:Ox-Thioredoxin), C10H12N4O4S2*4, charge 0, SMILES [*]NC1CSSCC(C([*])=O)NC(=O)C([*])NC(=O)C([*])NC1=O
- monomethylarsino-diglutathione (MNXM1132857; metacycM:CPD-24323), C21H33AsN6O12S2, charge -2, SMILES C[As](SC[C@H](NC(=O)CC[C@H]([NH3+])C(=O)[O-])C(=O)NCC(=O)[O-])SC[C@H](NC(=O)CC[C@H]([NH3+])C(=O)[O-])C(=O)NCC(=O)[O-]
- S-adenosyl-L-methionine (MNXM1363767; chebi:59789), C15H23N6O5S, charge 1, SMILES C[S+](CC[C@H]([NH3+])C(=O)[O-])C[C@H]1O[C@@H](N2C=NC3=C2N=CN=C3N)[C@H](O)[C@@H]1O
- a reduced thioredoxin (MNXM741335; metacycM:Red-Thioredoxin), C10H14N4O4S2*4, charge 0, SMILES [*]NC(CS)C(=O)NC([*])C(=O)NC([*])C(=O)NC(CS)C([*])=O
- H2O (WATER; mnx:WATER), H2O, charge 0, SMILES [H]O[H]
EC numbers: 2.1.1

The same reaction in each source database:
- MetaCyc RXN-22403: S-adenosyl-L-methionine + monomethylarsino-diglutathione + H2O + a reduced thioredoxin => dimethylarsinous acid + S-adenosyl-L-homocysteine + 2 glutathione + an oxidized thioredoxin + H+
